Equation: all-trans-antheraxanthin = all-trans-capsanthin
Left side:
- all-trans-antheraxanthin [antheraxanthin]: CHEBI:27867; formula C40H56O3, charge 0; SMILES CC1=C(/C=C/C(C)=C/C=C/C(C)=C/C=C/C=C(C)/C=C/C=C(C)/C=C/[C@@]23O[C@]2(C)C[C@@H](O)CC3(C)C)C(C)(C)C[C@H](O)C1
Right side:
- all-trans-capsanthin [capsanthin]: CHEBI:3375; formula C40H56O3, charge 0; SMILES CC1=C(/C=C/C(C)=C/C=C/C(C)=C/C=C/C=C(C)/C=C/C=C(C)/C=C/C(=O)[C@]2(C)C[C@@H](O)CC2(C)C)C(C)(C)C[C@H](O)C1
Reaction SMILES (left to right): CC1=C(/C=C/C(C)=C/C=C/C(C)=C/C=C/C=C(C)/C=C/C=C(C)/C=C/[C@@]23O[C@]2(C)C[C@@H](O)CC3(C)C)C(C)(C)C[C@H](O)C1>>CC1=C(/C=C/C(C)=C/C=C/C(C)=C/C=C/C=C(C)/C=C/C=C(C)/C=C/C(=O)[C@]2(C)C[C@@H](O)CC2(C)C)C(C)(C)C[C@H](O)C1
Status: approved, chemically balanced.

Enzymes curated in Swiss-Prot (2 proteins, 2 organisms):
- Capsicum annuum (Capsicum pepper): CCS (Q42435; physiological direction left-to-right; experimental; PMID:7920703)
- Citrus sinensis (Sweet orange) (Citrus aurantium var. sinensis): CCS (Q9SEA0)

Literature: PMID:12549109, PMID:7920703, PMID:9526511, PMID:9328284, PMID:20460582

Enzyme classification: EC 5.3.99.8, capsanthin/capsorubin synthase
Gene Ontology function: GO:0052727 capsanthin synthase activity
Cross-references: MetaCyc RXN-7947; KEGG R07321
Rhea entry RHEA:17373.
